Sepsecs: innate immunity interactions
Curated in InnateDB. Organism: Mus musculus.

Complex of 291 interactors (physical association; G3bp1 rna, Mug1 rna, Sepsecs rna, Kif24 rna, Rtn3 rna, Tmem210 rna, Bpifb5 rna, Bcas1 rna, Mamld1 rna, 4933411K16Rik rna, Mfge8 rna, Tead3 rna, Cope rna, P4htm rna, Dnttip1 rna, Rab11fip2 rna, Dnajc10 rna, Src rna, Fbxo28 rna, Fstl4 rna, Mrpl15 rna, Zc3h10 rna, Mob3b rna, Mt4 rna, Bdkrb1 rna, Hmox1 rna, 6030452D12Rik rna, Ubr3 rna, Ikbke rna, Ctnna1 rna, Dcaf7 rna, Kndc1 rna, Camk1g rna, Dcaf5 rna, Hira rna, Ranbp2 rna, Kpnb1 rna, Mink1 rna, BC025446 rna, 1700019G17Rik rna, Ddx17 rna, Taar9 rna, Pgf rna, Mapk8ip2 rna, Rps2 rna, Slc25a4 rna, Chid1 rna, Slc25a1 rna, Pycrl rna, Tmprss3 rna, Gm6460 rna, Draxin rna, Tnxb rna, Fus rna, Rangap1 rna, Stk17b rna, Gtpbp6 rna, Fgfr4 rna, Miox rna, 2310061C15Rik rna, Tnrc6c rna, Nlrc5 rna, Epn1 rna, Dlst rna, Neu1 rna, Asb13 rna, Rere rna, Luc7l2 rna, Srsf1 rna, Ccnc rna, Ebf4 rna, Chd4 rna, Mknk2 rna, Hadh rna, Scarf2 rna, 2310036O22Rik rna, Acsf2 rna, Cxcr4 rna, Ddi2 rna, Mtch2 rna, Zfp692 rna, Ifngr2 rna, March6 rna, Rundc3a rna, Snhg3 rna, Kpna2 rna, Sox15 rna, BC005537 rna, Hdac10 rna, Pcsk7 rna, Npm3 rna, Pfkl rna, Gabarap rna, Serpina10 rna, Ddx51 rna, Sdk2 rna, Csnk1g2 rna, Pi4ka rna, Rnf115 rna, Sumo3 rna, Gnpat rna, Masp2 rna, Tbrg4 rna, Vamp2 rna, Sdf2l1 rna, Alg9 rna, Cth rna, Parvg rna, Tssk5 rna, Sh3rf1 rna, Zranb2 rna, Sec24c rna, Recql5 rna, Psmd6 rna, Parl rna, Rsl24d1 rna, Rnf5 rna, Mdn1 rna, Rab4b rna, Rexo1 rna, Thumpd3 rna, Atp13a2 rna, Pou2af1 rna, Timm23 rna, Chd3 rna, Tmbim6 rna, Ifrd2 rna, Srsf5 rna, Gnas rna, Smg5 rna, Hnrnpab rna, Mal rna, Pex19 rna, Srpr rna, Rnf4 rna, Olfr1163 rna, Traf2 rna, Bap1 rna, Aspa rna, Shisa5 rna, Acaca rna, Ddx50 rna, Olfr684 rna, Rbx1 rna, Coq6 rna, Dtnb rna, Eif4g1 rna, Morc2a rna, Opn5 rna, Anapc2 rna, Lrrc33 rna, Rabggtb rna, Pdia6 rna, Tcf3 rna, Glt8d1 rna, Wdr61 rna, Inhbb rna, Adnp2 rna, Ilf3 rna, Ubp1 rna, Ranbp3 rna, R3hdm1 rna, Mcm7 rna, Xrn2 rna, Hiat1 rna, Mcm4 rna, Pa2g4 rna, P2rx4 rna, Dand5 rna, Slc29a1 rna, Elovl1 rna, Ccna2 rna, Rbm38 rna, Dtymk rna, Appbp2 rna, ORF61 rna, Mef2d rna, Mkrn1 rna, Tkt rna, Ddx49 rna, Dgkz rna, Amy1 rna, Nat10 rna, Ankzf1 rna, Cabin1 rna, Ptp4a2 rna, Lactb2 rna, Pml rna, Imp3 rna, Polr2d rna, Bst2 rna, Emd rna, 2010204K13Rik rna, D4Wsu53e rna, Lrrc71 rna, Rcl1 rna, Arhgap23 rna, Ahcy rna, Bhlhe40 rna, Cyb5r1 rna, Bag3 rna, Ivns1abp rna, Lphn1 rna, Ak2 rna, Spcs3 rna, Tug1 rna, Nedd8 rna, B4galt1 rna, Pitpnm2 rna, 2410001C21Rik rna, Actc1 rna, Rasal1 rna, Rnf123 rna, TDPOZ1 rna, 1300001I01Rik rna, Xrcc6bp1 rna, Rer1 rna, Cyb5b rna, Pcnp rna, Stmn1 rna, Nup62 rna, Gna11 rna, Ncapd2 rna, Dpp7 rna, Vipas39 rna, Arfgap1 rna, Cd72 rna, Mll2 rna, Klhdc2 rna, Mll3 rna, Rmnd1 rna, 2810008D09Rik rna, Wdr77 rna, Slc35c2 rna, Tlk2 rna, Pdcd6 rna, Irf3 rna, Rgl2 rna, Rrnad1 rna, Clk1 rna, BC005624 rna, Zcchc17 rna, Fermt3 rna, Dync1li1 rna, Ing4 rna, Ace rna, Mettl22 rna, Tef rna, Dnaja3 rna, Pafah1b3 rna, Pdcd11 rna, Atp2a1 rna, Sall1 rna, Ctsa rna, Atg4d rna, Rbm6 rna, Slc25a12 rna, Psmb7 rna, Dctn2 rna, Ino80 rna, Chtop rna, Fbxl3 rna, Bmi1 rna, Csnk1d rna, Arl1 rna, Clcn4-2 rna, Tuba3a rna, Oxct1 rna, Trim25 rna, Tbc1d23 rna, Pnp rna, Mbtd1 rna, Trim11 rna, Akt3 rna, Kif1c rna, Prpsap1 rna, Smap2 rna, Larp1 rna, Olfr456 rna, Supt4h1 rna, Spata2 rna, Uhrf1bp1l rna, Sae1 rna). rna immunoprecipitation, B cell, spleen, PMID 23553835
Ddx58 interacts with Sepsecs (physical association; Sepsecs rna). rna immunoprecipitation, B cell, spleen, PMID 23553835